Carbon Monoxide
Mus musculus, Comparative Toxicogenomics Database, MeSH D002248

Carbon Monoxide results in increased expression of mRNA:
- Gabpa, Nrf1, Polg, Ppargc1a, Tfam (PMID 17179207)
- Hmox1, Nfe2l2, Sod2 (PMID 18845810)
- Edn1, Mmp9 (PMID 20197249)
- Il10, Il22 (PMID 21444764)

Carbon Monoxide results in decreased phosphorylation of protein:
- Bach1, Nfe2l2 (PMID 18845810)
- Vasp (PMID 26582457)

Carbon Monoxide results in decreased expression of protein:
- Il1b, Il4, Tnf (PMID 21444764)

Carbon Monoxide results in increased phosphorylation of protein:
- Akt1, Gsk3b (PMID 18845810)

Carbon Monoxide results in increased localization of protein:
- Nfe2l2, Nrf1 (PMID 18845810)

Carbon Monoxide results in increased expression of protein:
- Polg, Tfam (PMID 17179207)

Carbon Monoxide results in increased activity of protein:
- Hmox1 (PMID 18845810)

Carbon Monoxide results in decreased activity of protein:
- Irf8 (PMID 16365149)

Carbon Monoxide results in decreased susceptibility to protein:
- Tnf (PMID 11880364)

Interactions in context:
- [Air Pollutants results in increased abundance of [Carbon Monoxide co-treated with Nitrogen Oxides co-treated with Sulfur Dioxide]] which results in increased expression of AGR2 mRNA (PMID 29621558)
- AGT protein results in decreased susceptibility to Carbon Monoxide (PMID 18174886)
- AKT1 protein affects the reaction [Carbon Monoxide results in increased localization of NRF1 protein] (PMID 18845810)
- Carbon Monoxide inhibits the reaction [Doxorubicin results in decreased phosphorylation of AKT1 protein] (PMID 18037988)
- Carbon Monoxide results in increased phosphorylation of and results in increased activity of AKT1 protein (PMID 17179207)
- CAT protein inhibits the reaction [Carbon Monoxide results in increased phosphorylation of AKT1 protein] (PMID 18845810)
- [Air Pollutants results in increased abundance of [Carbon Monoxide co-treated with Nitrogen Oxides co-treated with Sulfur Dioxide]] which results in decreased expression of AREG mRNA (PMID 29621558)
- Carbon Monoxide inhibits the reaction [Doxorubicin results in decreased phosphorylation of BAD protein] (PMID 18037988)
- CAT protein inhibits the reaction [Carbon Monoxide results in increased localization of NFE2L2 protein] (PMID 18845810)
- [Air Pollutants results in increased abundance of [Carbon Monoxide co-treated with Nitrogen Oxides co-treated with Sulfur Dioxide]] which results in decreased expression of CCL1 mRNA (PMID 29621558)
- [Air Pollutants results in increased abundance of [Carbon Monoxide co-treated with Nitrogen Oxides co-treated with Sulfur Dioxide]] which results in increased expression of CLCA1 mRNA (PMID 29621558)
- [Air Pollutants results in increased abundance of [Carbon Monoxide co-treated with Nitrogen Oxides co-treated with Sulfur Dioxide]] which results in increased expression of COL11A1 mRNA (PMID 29621558)
- [Air Pollutants results in increased abundance of [Carbon Monoxide co-treated with Nitrogen Oxides co-treated with Sulfur Dioxide]] which results in increased expression of CXCL11 mRNA (PMID 29621558)
- Carbon Monoxide promotes the reaction [1-ethynylpyrene results in increased expression of CYP1B1 mRNA] (PMID 10581206)
- Carbon Monoxide inhibits the reaction [Lipopolysaccharides results in increased expression of EGR1 mRNA] (PMID 22046279)
- Carbon Monoxide inhibits the reaction [Lipopolysaccharides results in increased expression of EGR1 protein] (PMID 22046279)
- UCP2 protein promotes the reaction [Carbon Monoxide inhibits the reaction [Lipopolysaccharides results in increased expression of EGR1 protein]] (PMID 22046279)
- Carbon Monoxide inhibits the reaction [Doxorubicin results in decreased activity of GATA4 protein] (PMID 18037988)
- Carbon Monoxide inhibits the reaction [Doxorubicin results in decreased expression of GPX4 protein] (PMID 18037988)
- Carbon Monoxide inhibits the reaction [Doxorubicin results in decreased phosphorylation of GSK3B protein] (PMID 18037988)
- Carbon Monoxide inhibits the reaction [Doxorubicin results in decreased expression of HMOX1 protein] (PMID 18037988)
- Carbon Monoxide inhibits the reaction [IFNG protein results in decreased expression of HMOX1 protein] (PMID 16365149)
- HMOX1 protein affects the reaction [Carbon Monoxide results in increased secretion of IL10 protein] (PMID 21444764)
- HMOX1 protein promotes the reaction [Carbon Monoxide results in increased expression of IL22 mRNA] (PMID 21444764)
- NFE2L2 protein affects the reaction [Carbon Monoxide results in increased activity of HMOX1 protein] (PMID 18845810)
- NFE2L2 protein affects the reaction [Carbon Monoxide results in increased expression of HMOX1 mRNA] (PMID 18845810)
- [Air Pollutants results in increased abundance of [Carbon Monoxide co-treated with Nitrogen Oxides co-treated with Sulfur Dioxide]] which results in decreased expression of IFNG protein (PMID 29621558)
- Carbon Monoxide inhibits the reaction [IFNG protein promotes the reaction [Lipopolysaccharides results in increased expression of IL12B protein]] (PMID 16365149)
- Carbon Monoxide promotes the reaction [Lipopolysaccharides results in increased secretion of IL10 protein] (PMID 21444764)
- [Air Pollutants results in increased abundance of [Carbon Monoxide co-treated with Nitrogen Oxides co-treated with Sulfur Dioxide]] which results in decreased expression of IL13 mRNA (PMID 29621558)
- [Air Pollutants results in increased abundance of [Carbon Monoxide co-treated with Nitrogen Oxides co-treated with Sulfur Dioxide]] which results in increased expression of IL17A protein (PMID 29621558)
- tin protoporphyrin IX inhibits the reaction [Carbon Monoxide results in increased expression of IL22 mRNA] (PMID 21444764)
- [Air Pollutants results in increased abundance of [Carbon Monoxide co-treated with Nitrogen Oxides co-treated with Sulfur Dioxide]] which results in increased expression of IL4 protein (PMID 29621558)
- Carbon Monoxide inhibits the reaction [NFE2L2 protein binds to KEAP1 protein] (PMID 18845810)
- Carbon Monoxide promotes the reaction [NFE2L2 protein binds to NRF1 promoter] (PMID 18845810)
- NFE2L2 protein affects the reaction [Carbon Monoxide results in increased expression of SOD2 mRNA] (PMID 18845810)
- Carbon Monoxide inhibits the reaction [Lipopolysaccharides results in increased expression of NOS2 mRNA] (PMID 22046279)
- PPARG protein promotes the reaction [Carbon Monoxide inhibits the reaction [Lipopolysaccharides results in increased expression of NOS2 mRNA]] (PMID 22046279)
- Acetylcysteine inhibits the reaction [[Carbon Monoxide results in increased abundance of Reactive Oxygen Species] which results in increased sumoylation of PPARG protein] (PMID 22046279)
- [Carbon Monoxide results in increased abundance of Reactive Oxygen Species] which results in increased sumoylation of PPARG protein (PMID 22046279)
- [Air Pollutants results in increased abundance of [Carbon Monoxide co-treated with Nitrogen Oxides co-treated with Sulfur Dioxide]] which results in increased expression of PRG2 mRNA (PMID 29621558)
- Carbon Monoxide inhibits the reaction [Doxorubicin results in decreased expression of SOD2 protein] (PMID 18037988)
- [Air Pollutants results in increased abundance of [Carbon Monoxide co-treated with Nitrogen Oxides co-treated with Sulfur Dioxide]] which results in increased expression of SOSTDC1 mRNA (PMID 29621558)
- [Air Pollutants results in increased abundance of [Carbon Monoxide co-treated with Nitrogen Oxides co-treated with Sulfur Dioxide]] which results in increased expression of TNFSF4 mRNA (PMID 29621558)
- UCP2 protein promotes the reaction [Carbon Monoxide results in increased abundance of Reactive Oxygen Species] (PMID 22046279)

Effects on cell and tissue processes:
- Carbon Monoxide results in decreased cerebral cortex GABAergic interneuron migration, in Cerebral Cortex (PMID 26582457)
- Carbon Monoxide affects cGMP biosynthetic process, in Brain (PMID 26582457)
- Carbon Monoxide results in increased detection of temperature stimulus involved in sensory perception of pain (PMID 26582457)
- Carbon Monoxide inhibits the reaction [4-(N-methyl-N-nitrosamino)-1-(3-pyridyl)-1-butanone results in increased DNA methylation], in Lung (PMID 1893372)
- 8-oxoberberine promotes the reaction [[[Lipopolysaccharides co-treated with Galactosamine] results in increased hemoglobin metabolic process] which results in increased abundance of Carbon Monoxide], in Liver (PMID 35691465)
- Hemin promotes the reaction [[[Lipopolysaccharides co-treated with Galactosamine] results in increased hemoglobin metabolic process] which results in increased abundance of Carbon Monoxide], in Liver (PMID 35691465)
- [[Lipopolysaccharides co-treated with Galactosamine] results in increased hemoglobin metabolic process] which results in increased abundance of Carbon Monoxide, in Liver (PMID 35691465)
- zinc protoporphyrin inhibits the reaction [8-oxoberberine promotes the reaction [[[Lipopolysaccharides co-treated with Galactosamine] results in increased hemoglobin metabolic process] which results in increased abundance of Carbon Monoxide]], in Liver (PMID 35691465)
- [Air Pollutants results in increased abundance of [Carbon Monoxide co-treated with Nitrogen Oxides co-treated with Sulfur Dioxide]] which results in increased inflammatory response, in Bronchi, Epithelial Cells (PMID 29621558)
- 1-Methyl-3-isobutylxanthine inhibits the reaction [Carbon Monoxide results in decreased neuron projection extension], in Neocortex (PMID 26582457)
- Carbon Monoxide results in decreased neuron projection extension, in Neocortex (PMID 26582457)
- Carbon Monoxide results in decreased nitric oxide-cGMP-mediated signaling pathway, in Brain (PMID 26582457)
- Carbon Monoxide results in decreased prepulse inhibition (PMID 26582457)
- Carbon Monoxide inhibits the reaction [Carbamazepine metabolite results in increased protein modification process], in Liver, Microsomes (PMID 8723729)
- Carbon Monoxide inhibits the reaction [[isaxonine co-treated with NADP co-treated with Oxygen] results in increased protein modification process], in Microsomes, Liver (PMID 6547179)
